Category: Acetyl-CoA carboxylase family
Organism: Homo sapiens
Source: HGNC, mainclass

Members (2):
1. ACACA, ACACB